A KEGG ortholog group

[Reactions catalysed]
Pectate <=> 4-(4-Deoxy-alpha-D-gluc-4-enuronosyl)-D-galacturonate + Pectate (R02361)

[Pathways]
Pentose and glucuronate interconversions (map00040)
Metabolic pathways (map01100)
Microbial metabolism in diverse environments (map01120)

[Functional classification]
Enzymes > 4. Lyases > 4.2  Carbon-oxygen lyases > 4.2.2  Acting on polysaccharides > 4.2.2.9  this ortholog

The ortholog described above: pectate disaccharide-lyase
KEGG ortholog K22994
Symbol: pelX
EC: 4.2.2.9

[Cross-references]
GO: 0047489

[References]
Shevchik VE et al. Characterization of the exopolygalacturonate lyase PelX of Erwinia chrysanthemi 3937. J Bacteriol 181:1652-63 (1999) doi:10.1128/JB.181.5.1652-1663.1999
